Vegf pathway 12 06 2013 (SBML model, repository sybila/biodivine-boolean-models)

VEGF (also called PDGF or PVF) pathway participates in different developmental processes, including border cell migration, hemocyte migration and survival, thorax closure during metamorphosis, the rotation and dorsal closure of the male terminalia. and embryonic salivary gland tissue migration. The ability of PVR to activate the MAP-kinase pathway is important for control of cell growth and differentiation in other tissues. Three genes in the Drosophila genome code for PVR ligands: PVF1, PVF2, and PVF3. Binding of one of the ligands (PVF1, 2 or 3) to the receptor PVR triggers the canonical DRK/SOS/RAS/RAF/DSOR1/RL pathway (Ducheck et al., 2001; Brückner et al., 2004; Wood et al., 2006; Harris et al., 2007; Sims et al., 2009).. DOF is needed to assemble the PVR receptor and allow it to auto-phosphorylate, likely as an adaptor that links the receptor to RAS pathway. DOF is a cytoplasmic protein which is expressed ubiquitously only in cells that express the FGF receptors. It contains an ankyrin repeat, a coiled-coil structure and many tyrosines within environments that suggest that if phosphorylated they act as binding sites for the SH2 domains of proteins such as DRK or CSW (Vincent et al, 1998). The SH2-domain-containing protein DRK recruits the guanine nucleotide exchange factor, Son of sevenless (SOS), to catalyze the exchange of GDP bound to RAS for GTP, thereby activating RAS with the help of activated KSR. RAS promotes the activation of RAF, leading to the activation of DSOR1, and ultimately to that of the MAP kinase Rolled (RL ). Rolled can activate transcription, both through inactivation of transcriptional co-repressors such as AOP, as well as through the activation of transcription factors such as the ETS-domain-containing protein Pointed (PNT) (ONeill et al, 1994; Brunner et al, 1994). The activation of PNT is a major output of the pathway. It is either phosphorylated by MAP kinase to produce an active transcriptional activator (PointedP2), or transcriptionally induced by MAP kinase to produce a constitutive transcriptional activator (PointedP1). Sprouty (STY) acts downstream of the receptor, but upstream of RAS1 and RAF, by recruiting GAP1 and blocking the ability of DRK to bind to its positive effector. We have considered three typical initial states corresponding to i. ligands binding in wild-type signalling enabling situation (VEGF_signalling), ii. ligand binding in the presence of the inhibitor Sprouty (Sprouty_inhibition), iii. absence of ligand (No_signalling).


Species
- Vascular endothelial growth factor: symbol Pvf1; levels 0-1; fixed. Vascular endothelial growth factor 1. Three genes in the Drosophila genome code for PVR ligands: PVF1, PVF2, and PVF3. PVF1 contains a unique cysteine-rich CXCXC motifs not found in the other two ligands, and it has a distinct expression pattern. The developing salivary gland is the strongest site of PVF1 expression, beginning at stage 12 and persisting through stage 17. Duchek and collaborators (2001) further proposed that PVF1 is secreted from the oocyte where it acts as a guidance factor for the border cells (McDonald et al, 2004; Harris et al, 2007).
- Vascular endothelial growth factor: symbol Pvf2; levels 0-1; fixed. Vascular endothelial growth factor 2. Both PVF2 and PVF3 are expressed in the ventral midline, where they are thought to act in a partially redundant manner as attractive cues for hemocytes migrating out of the head (Cho et al, 2002; Wood et al, 2006). PVF2 and PVF3 have a similar expression pattern and may originate from a duplication, and are functionally similar to each other (Cho et al, 2002). Sims et al, 2009 further showed that PVF2 and PVF3 act redundantly to activate PVR.
- Vascular endothelial growth factor: symbol Pvf3; levels 0-1; fixed. Vascular endothelial growth factor 2. For more information, see annotations for PVF2.
- Vascular endothelial growth receptor: symbol Pvr; levels 0-1. Vascular endothelial growth receptor. In the embryonic hematopoietic system, PVR mediates anti-apoptotic survival of blood cells throughout embryonic development. PVR is also required for invasion into/migration within the posterior end of the embryo (Bruckner et al, 2004). PVR is further required in the migration of the embryonic salivary gland tissue. Finally, PVR is necessary for cell survival and for migration of the hemocytes throughout the embryo (Bruckner et al, 2004 and Harris et al, 2007).
- Downstream of receptor kinase: symbol Drk; levels 0-1. Downstream of receptor kinase (DRK) is the homolog of the adaptor molecule GRB2. Upon ligand binding at receptor tyrosine kinases (RTKs), DRK recruits Son of sevenless (SOS), to activate RAS.
- Son of sevenless: symbol Sos; levels 0-1. Son of sevenless (SOS) is a guanine nucleotide-releasing factor that activates RAS by promoting the exchange of GDP for GTP.
- Sprouty: symbol Sty; levels 0-1; fixed. STY (Sprouty) protein has a conserved carboxy-terminal cysteine-rich domain that is necessary for their specific localization and function. Sprouty is an intracellular protein, associated with the inner surface of the plasma membrane. Sprouty exerts its inhibitory effect on receptor tyrosine kinase (RTK) signaling by intercepting essential elements of the RAS/MAPK cascade through diverse mechanisms (Kim and Bar-Sagi, 2004). Sprouty acts upstream of Ras1 and Raf, by recruiting Gap1 and blocking the ability of Drk to bind to its positive effectors. The expression of Sprouty is dependent on the p
- raspberry: symbol Ras; levels 0-1. Raspberry (RAS) is a molecular switch, cycling between an inactive GDP-bound and active GTP-bound form. RAS promotes the activation of RAF, leading to the activation of DSOR1 and eventually that of the RL (Cabrita et al, 2003; Yan et al, 2009).
- connector enhancer of ksr: symbol Cnk; levels 0-1; fixed. Connector Enhancer of KSR (CNK) activity is required for various RTK-mediated developmental events and affect cell proliferation/survival, differentiation and migration (Therrien et al, 1998; Baonza et al, 2000; Cabernard and Affolter, 2005). CNK directly associates with the kinase domain of RAF via a short amino-acid sequence, called the RAF-interacting motif (RIM), and modulates RAF activity according to the RTK signalling status (Douziech et al, 2003; Laberge et al, 2005). Without signalling, CNK binding is inhibited by a second motif adjacent to the RIM, called the inhibitory sequence (IS)
- Src42: levels 0-1; fixed. SRC oncogene at 42A (SRC42) acts as an intermediate kinase linking activated RTKs to CNK tyrosine phosphorylation and suggested that this event is RAS-independent (Laberge et al, 2005).
- Kinase suppressor of Ras: symbol Ksr; levels 0-1; fixed. KSR (Inactive kinase suppressor of Ras) activity is required downstream of Torso pathway during the development of the fly embryo extremities, as well as downstream of EGF and Sevenless pathways during eye development, suggesting that it is a general constituent of RTK pathways (Therrien et al, 1995). KSR facilitates the phosphorylation of DSOR1 and RL by RAF, and enhances the generation of activated RL.
- pole hole ou MAPKKK: symbol Raf; levels 0-1. RAF or Pole hole is a critical effector of the small GTPase RAS in cells. GTP-Ras activates the kinase RAF. This initiates a kinase cascade in which RAF phosphorylates DSOR1, in the presence of the scaffold Protein Kinase Suppressor of RAS (KSR).
- Downstream of raf1 or Mek or MAPKK: symbol Dsor1; levels 0-1. Downstream of RAF1 (DSOR1) is the kinase responsible for the phosphorylation of Rolled, which can then enter the nucleus.
- Moleskin ou Importin-7: symbol Msk; levels 0-1; fixed. The moleskin gene encodes Drosophila Importin-7 (DIM-7). MSK/DIM-7 is a member of the importin superfamily of nuclear importers, which can bind directly to the nuclear pore complex (Gorlich et al, 1997; Jakel et al, 1999). In Drosophila, MSK/DIM-7 is tyrosine phosphorylated in response to growth factor stimulation of RTKs, and it physically binds Rolled (Lorenzen et al, 2001). MSK is a General RL Nuclear Import Factor.
- Rolled: symbol Rl; levels 0-1. The RL (Rolled/MAPK) kinase is essential for the proper functioning of the RAS signaling pathway. After phosphorylation by DSOR1 and translocation in the nucleus, RL phosphorylates Pointed P2 (PNTP2).
- Anterior Open: symbol Aop; levels 0-1. Active RL (Rolled) down-regulates specific targets, including the transcriptional co-repressor Anterior Open (AOP or YAN). Direct phosphorylation of AOP leads to its export from the nucleus and subsequent ubiquitin-mediated protein degradation (Rebay and Rubin, 1995). AOP inhibits RTKs targets genes.
- Pointed: symbol Pnt; levels 0-1. The pointed (pnt) gene is a target of the signalling cascade acting downstream of Rolled/MAP Kinase. It encodes two distinct protein isoforms, PNTP1 and PNTP2. Both isoforms act as effectors of the Ras/MAP kinase pathway in multiple developmental contexts (eye, neural cells and the midline glial cells) (Klambt et al, 1993; Brunner et al, 1994; O'Neill et al, 1994; Roignant et al, 2006; Yogev et al, 2008; Salzer et al, 2010).
- target genes: symbol Targets; levels 0-1. In the developing eye and in embryonic midline glial cells, EGFR antagonizes apoptosis by MAPK-induced phosphorylation and inactivation of the pro-apoptotic protein HID (Bergmann et al 2002). In the migrating follicle border cells of the egg chamber, EGFR mediates guided cell migration in response to attraction by the ligand Gurken produced in the egg (Duchek and Rorth 2001).

Logical rules
- Vascular endothelial growth receptor: level 1 if Pvf1 = 0 and Pvf2 = 0 and Pvf3 = 1 or Pvf1 = 0 and Pvf2 = 1 or Pvf1 = 1; otherwise 0
   inputs: Vascular endothelial growth factor (Pvf1) (activates), Vascular endothelial growth factor (Pvf2) (activates), Vascular endothelial growth factor (Pvf3) (activates)
- Downstream of receptor kinase: level 1 if Pvr = 1; otherwise 0
   inputs: Vascular endothelial growth receptor (activates)
- Son of sevenless: level 1 if Drk = 1; otherwise 0
   inputs: Downstream of receptor kinase (activates)
- raspberry: level 1 if Sos = 1 and Sty = 0; otherwise 0
   inputs: Son of sevenless (activates), Sprouty (inhibits)
- pole hole ou MAPKKK: level 1 if Ras = 1 and Cnk = 1 and Src42 = 1 and Ksr = 1; otherwise 0
   inputs: raspberry (activates), connector enhancer of ksr (activates), Src42 (activates), Kinase suppressor of Ras (activates)
- Downstream of raf1 or Mek or MAPKK: level 1 if Raf = 1; otherwise 0
   inputs: pole hole ou MAPKKK (activates)
- Rolled: level 1 if Dsor1 = 1 and Msk = 1; otherwise 0
   inputs: Downstream of raf1 or Mek or MAPKK (activates), Moleskin ou Importin-7 (activates)
- Anterior Open: level 1 if Rl = 0; otherwise 0
   inputs: Rolled (inhibits)
- Pointed: level 1 if Rl = 1; otherwise 0
   inputs: Rolled (activates)
- target genes: level 1 if Aop = 0 and Pnt = 1; otherwise 0
   inputs: Anterior Open (inhibits), Pointed (activates)